MNXR172333: meprin A

Reaction: Ser-Pro-Phe-Arg + Arg-Pro-Pro-Gly-Phe(NO2) = Phe5(4-nitro)bradykinin + H2O
Not balanced or not checked.
EC numbers: 3.4.24.18 (meprin A)

The same reaction in each source database:
- SABIO-RK 14474: H2O + Phe5(4-nitro)bradykinin = Ser-Pro-Phe-Arg + Arg-Pro-Pro-Gly-Phe(NO2)
